MIBiG BGC0000329: corpeptin A, corpeptin B

Organism: Pseudomonas corrugata (NCBI taxon 47879)
Biosynthetic class: NRPS, Type I
Locus: KF192265.2
Annotation: completeness unknown, quality questionable.

Compounds
- corpeptin A: C98H163N23O27, 2094.2089 Da; SMILES CCCCCCCC(CC(=N/C(=C\C)/C(=O)N1CCC[C@H]1C(=N[C@@H](C)C(=N[C@@H](C)C(=N[C@@H](C)C(=N[C@@H](C(C)C)C(=N[C@@H](C(C)C)C(=N/C(=C\C)/C(=N[C@@H](CCO)C(=N[C@@H](C(C)C)C(=N[C@@H]([C@H](C)CC)C(=NC(=C)C(=N[C@@H](C)C(=N[C@@H](C)C(=N[C@@H](C)C(=N[C@@H](C(C)C)C(=N/C(=C\C)/C(=N[C@H]2[C@@H](OC(=O)[C@@H](N=C([C@@H](N=C([C@@H](N=C([C@@H](N=C2O)C)O)CCN)O)CO)O)[C@@H](C)CC)C)O)O)O)O)O)O)O)O)O)O)O)O)O)O)O)O)O)O; bioactivity: antibacterial; database ids pubchem:102439469
- corpeptin B: C98H161N23O27, 2092.1932 Da; SMILES CCCC/C=C\CC(CC(=N/C(=C\C)/C(=O)N1CCC[C@H]1C(=N[C@@H](C)C(=N[C@@H](C)C(=N[C@@H](C)C(=N[C@@H](C(C)C)C(=N[C@@H](C(C)C)C(=N/C(=C\C)/C(=N[C@@H](CCO)C(=N[C@@H](C(C)C)C(=N[C@@H]([C@H](C)CC)C(=NC(=C)C(=N[C@@H](C)C(=N[C@@H](C)C(=N[C@@H](C)C(=N[C@@H](C(C)C)C(=N/C(=C\C)/C(=N[C@H]2[C@@H](OC(=O)[C@@H](N=C([C@@H](N=C([C@@H](N=C([C@@H](N=C2O)C)O)CCN)O)CO)O)[C@@H](C)CC)C)O)O)O)O)O)O)O)O)O)O)O)O)O)O)O)O)O)O; bioactivity: antibacterial; database ids pubchem:102439470

Assembly line
Modules named Unk have no recorded position, so they may be out of order or listed twice.
Module Unk01 on crpC (NRPS type1): adenylation selecting serine [Structure-based inference; Sequence-based prediction]
Module Unk02 on crpC (NRPS type1): adenylation selecting isoleucine [Structure-based inference; Sequence-based prediction]

Genes, in cluster order
- pcoR (ABP88722.1): transcriptional activator protein. predicted role: regulatory
- rhtB (ABP88723.1): putative membrane protein. predicted role: transport
- pcoI (ABP88724.1): acyl-homoserine lactone synthase. predicted role: biosynthetic; domains Autoind_synth
- rfiA (ACV88180.1): RfiA
- pcoC (ACV88181.1): PcoC. predicted role: transport
- pcoB (ACV88182.1): PcoB. predicted role: transport
- pcoA (ACV88183.1): PcoA. predicted role: transport
- AHY86404.1: putative diaminobutyrate-2-oxoglutarate transaminase protein. predicted role: biosynthetic, additional; domain order Aminotran_3
- crpE (AHY86401.1): ABC transporter protein. predicted role: transport
- crpD (AHY86402.1): membrane fusion protein. predicted role: transport
- crpC (AHY86403.1): non ribosomal peptide synthetase. predicted role: biosynthetic; domain order AMP-binding - PCP - Condensation_Dual - AMP-binding - PCP - Thioesterase

References: PMID 25231335